PARP1 and PARP2 participate in DSB pathway choice regulation by modulating DNA end-resection
Multiple functions of PARP1 in the repair of DNA double strand breaks. Raquel Ortega, et al. DNA Repair (Amst). 2025 Aug;152(NA). PMC12494070, F3

(A) In G1, DNA-PK prevents PARP1 from binding DSBs, thereby suppressing end resection and promoting NHEJ. (B) In S and G2, PARP1 and DNA-PK compete for access to DNA ends. While DNA-PK and associated factors inhibit resection to favor NHEJ, PARP1 and PARP2 promote resection, driving repair toward HR or MMEJ. PARP1 can displace DNA-PK from DSBs. It also facilitates the recruitment of the MRN complex, which performs short-range resection. Meanwhile, PARP2 inhibits 53BP1-mediated suppression of resection. (C) Downstream of end resection, PARPs regulate multiple repair processes by modulating various proteins, either through PARylation or via PAR-interacting domains, as indicated

Text mining of the figure suggests these Homo sapiens genes: ING1, ING2, INS, PARP1, PARP2, BRCA1, MRE11, FIG4, BARD1, EXO1, DNA2, APLF, WRN, BLM, POLM, PALB2, PNKP, BRCA2, APTX, XRCC4, LIG4, RAD51
